Pyrimidine catabolism in Cricetulus griseus
Subsystem of iCHOv1_DG44, a genome-scale metabolic model of Cricetulus griseus. It holds 13 reactions and 3 genes.
The model file names no subsystems; reactions are grouped by the subsystem or pathway that their identifiers have in BiGG, VMH, KEGG or MetaCyc, so a group may be only a fragment of its pathway.

1. Dihydropyrimidinase (dihydrothymine) (DHPM2), EC 3.5.2.2
   5,6-Dihydrothymine + H2O → 3-Ureidoisobutyrate + H+  (cytosol)
   Genes: Dpys

2. Beta-ureidopropionase (D-3-amino-isobutanoate forming) (BUP2)
   3-Ureidoisobutyrate + H2O + 2 H+ → D-3-Amino-isobutanoate + CO2 + Ammonium  (cytosol)
   Genes: Upb1

3. Dihydrothymin dehydrogenase (NADP) (DURAD2), EC 1.3.1.2
   5,6-Dihydrothymine + NADP+ ⇌ H+ + NADPH + Thymine  (cytosol)
   Genes: Dpyd

4. B-ureidopropionase (UPPN), EC 3.5.1.6
   N-Carbamoyl-beta-alanine + H2O + 2 H+ → Beta-Alanine + CO2 + Ammonium  (cytosol)
   Genes: Upb1

5. 2-deoxy-D-ribose 1-phosphate phosphorylase (2DR1PP)
   2-Deoxy-D-ribose 1-phosphate + H2O → Deoxyribose + Phosphate  (cytosol)

6. D-3-Amino-isobutanoate:pyruvate aminotransferase, mitochondrial (D3AIBTm), EC 2.6.1.40
   D-3-Amino-isobutanoate + Pyruvate ⇌ 2-Methyl-3-oxopropanoate + L-Alanine  (mitochondria)

7. (R)-3-Amino-2-methylpropanoate:2-oxoglutarate aminotransferase EC:2.6.1.22 (r0483)
   D-3-Amino-isobutanoate + 2-Oxoglutarate ⇌ 2-Methyl-3-oxopropanoate + L-Glutamate  (mitochondria)

8. CTP diphosphohydrolase Pyrimidine metabolism EC:3.6.1.5 (r0149), EC 3.6.1.15
   CTP + H2O ⇌ CDP + H+ + Phosphate  (extracellular space)

9. CDP diphosphohydrolase Pyrimidine metabolism EC:3.6.1.5 (r0139), EC 3.6.1.6
   CDP + H2O ⇌ CMP + H+ + Phosphate  (extracellular space)

10. Uridine triphosphate pyrophosphohydrolase Pyrimidine metabolism EC:3.6.1.19 (r0166), EC 3.6.1.8, 3.6.1.9
   H2O + UTP → H+ + Diphosphate + UMP  (extracellular space)

11. 2-Deoxyguanosine 5-triphosphate pyrophosphohydrolase Purine metabolism EC:3.6.1.19 (r0410), EC 3.6.1.-, 3.6.1.9
   DGTP + H2O ⇌ DGMP + H+ + Diphosphate  (extracellular space)

12. DTTP nucleotidohydrolase Pyrimidine metabolism EC:3.6.1.39 (r0497), EC 3.6.1.5
   DTTP + H2O ⇌ DTDP + H+ + Phosphate  (extracellular space)

13. DTDP diphosphohydrolase Pyrimidine metabolism EC:3.6.1.5 (r0494)
   DTDP + H2O ⇌ DTMP + H+ + Phosphate  (extracellular space)